Class: enzyme

Ligands:
1. CEP-1347 (inhibitor, inhibition; pIC50 7.6-8.2; human; PMID 24044867, 11325962)
2. Sanofi-14h (inhibitor, inhibition; pIC50 7.1; human; PMID 27481935)
3. URMC-099 (inhibitor, inhibition; pIC50 7.8; human; PMID 24044867)
4. compound 8 [PMID: 24044867] (inhibitor, inhibition; pIC50 8.5; human; PMID 24044867)

Target: mitogen-activated protein kinase kinase kinase 11
Family: MLK subfamily
Genes: human MAP3K11; mouse Map3k11; rat Map3k11